NME4 (Nucleoside diphosphate kinase D, mitochondrial, O00746), Homo sapiens

Lipid metabolism enzyme curated in SwissLipids (SLP:000000360). Curated reactions: 1.

1. a cardiolipin => a cardiolipin (RHEA:38696)